Organism: Pseudomonas aeruginosa PAO1
Location: Cell inner membrane; Multi-pass membrane protein
General function: Involved in sodium:hydrogen antiporter activity
Specific function: Na(+)/H(+) antiporter that extrudes sodium in exchange for external protons. Catalyzes the exchange of 3 H(+) per 2 Na(+). Has a high affinity for sodium, but can also transport lithium. Activity is weakly pH-dependent. Essential for regulation of intracellular pH under alkaline conditions

Metabolites
Hydrogen ion; Sodium

Gene Ontology
Component: cell part; integral to membrane; intrinsic to membrane; membrane part
Function: cation transmembrane transporter activity; hydrogen ion transmembrane transporter activity; inorganic cation transmembrane transporter activity; ion transmembrane transporter activity; monovalent cation:hydrogen antiporter activity; monovalent inorganic cation transmembrane transporter activity; sodium:hydrogen antiporter activity; substrate-specific transmembrane transporter activity; transmembrane transporter activity; transporter activity
Process: cation transport; establishment of localization; ion transport; monovalent inorganic cation transport; sodium ion transport; transport

Protein: Na(+)/H(+) antiporter nhaB (nhaB, PA1820); also called Sodium/proton antiporter nhaB